Organism: Homo sapiens

Receptors in cell-cell communication lists:
- GRIA1 (Glutamate receptor 1): listed by OmniPath ligrecextra; PMID 24155668, 14612154
- GRIA2 (Glutamate receptor 2): listed by OmniPath ligrecextra; PMID 24155668, 14612154
- GRIA3 (Glutamate receptor 3): listed by OmniPath ligrecextra; PMID 24155668, 14612154
- GRIA4 (Glutamate receptor 4): listed by OmniPath ligrecextra; PMID 24155668, 14612154
- GRIK1 (Glutamate receptor ionotropic, kainate 1): listed by OmniPath ligrecextra; PMID 24155668, 14612154
- GRIK1+GRIK4: listed by OmniPath ligrecextra; PMID 31776169, 32594024, 24155668
- GRIK1+GRIK5: listed by OmniPath ligrecextra; PMID 31776169, 32594024, 24155668
- GRIK2 (Glutamate receptor ionotropic, kainate 2): listed by OmniPath ligrecextra; PMID 24155668, 14612154
- GRIK2+GRIK4: listed by OmniPath ligrecextra; PMID 31776169, 32594024, 24155668
- GRIK2+GRIK5: listed by OmniPath ligrecextra; PMID 31776169, 32594024, 24155668
- GRIK3 (Glutamate receptor ionotropic, kainate 3): listed by OmniPath ligrecextra; PMID 24155668, 14612154
- GRIK3+GRIK4: listed by OmniPath ligrecextra; PMID 31776169, 32594024, 24155668
- GRIK3+GRIK5: listed by OmniPath ligrecextra; PMID 31776169, 32594024, 24155668
- GRIN1+GRIN2A: listed by OmniPath ligrecextra; PMID 31776169, 32594024, 24155668
- GRIN1+GRIN2B: listed by OmniPath ligrecextra; PMID 31776169, 32594024, 24155668
- GRIN1+GRIN2C: listed by OmniPath ligrecextra; PMID 31776169, 32594024, 24155668
- GRIN1+GRIN2D: listed by OmniPath ligrecextra; PMID 31776169, 32594024, 24155668
- GRM1 (Metabotropic glutamate receptor 1): listed by OmniPath ligrecextra; PMID 24155668, 14612154
- GRM2 (Metabotropic glutamate receptor 2): listed by OmniPath ligrecextra; PMID 24155668, 14612154
- GRM3 (Metabotropic glutamate receptor 3): listed by OmniPath ligrecextra; PMID 24155668, 14612154
- GRM4 (Metabotropic glutamate receptor 4): listed by OmniPath ligrecextra; PMID 24155668, 14612154
- GRM5 (Metabotropic glutamate receptor 5): listed by OmniPath ligrecextra; PMID 24155668, 14612154
- GRM6 (Metabotropic glutamate receptor 6): listed by OmniPath ligrecextra; PMID 24155668, 14612154
- GRM7 (Metabotropic glutamate receptor 7): listed by OmniPath ligrecextra; PMID 24155668, 14612154
- GRM8 (Metabotropic glutamate receptor 8): listed by OmniPath ligrecextra; PMID 24155668, 14612154

Ligand: GLS2+SLC17A8